Receptor: Gpr27
Organism: Mus musculus
Protein name: Probable G protein-coupled receptor 27

Ligands in cell-cell communication lists:
1. Adcyap1 (Pituitary adenylate cyclase-activating polypeptide): listed by NicheNet v1; predicted
2. Adm (Pro-adrenomedullin): listed by NicheNet v1; predicted
3. Adm2 (Protein ADM2): listed by NicheNet v1; predicted
4. Avp (Vasopressin-neurophysin 2-copeptin): listed by NicheNet v1; predicted
5. Calca (Calcitonin gene-related peptide 1): listed by NicheNet v1; predicted
6. Calcb (Calcitonin gene-related peptide 2): listed by NicheNet v1; predicted
7. Cga (Glycoprotein hormones alpha chain): listed by NicheNet v1; predicted
8. Crh (Corticotropin-releasing hormone): listed by NicheNet v1; predicted
9. Fshb (Follitropin subunit beta): listed by NicheNet v1; predicted
10. Gcg (Pro-glucagon): listed by NicheNet v1; predicted
11. Ghrh (Somatoliberin): listed by NicheNet v1; predicted
12. Gip (Gastric inhibitory polypeptide): listed by NicheNet v1; predicted
13. Iapp (Islet amyloid polypeptide): listed by NicheNet v1; predicted
14. Insl3 (Insulin-like 3): listed by NicheNet v1; predicted
15. Lhb (Lutropin subunit beta): listed by NicheNet v1; predicted
16. Pomc (Pro-opiomelanocortin): listed by NicheNet v1; predicted
17. Pth (Parathyroid hormone): listed by NicheNet v1; predicted
18. Pthlh (Parathyroid hormone-related protein): listed by NicheNet v1; predicted
19. Rln1 (Prorelaxin 1): listed by NicheNet v1; predicted
20. Rln3 (Relaxin-3): listed by NicheNet v1; predicted
21. Sct (Secretin): listed by NicheNet v1; predicted
22. Tshb (Thyrotropin subunit beta): listed by NicheNet v1; predicted
23. Vip (VIP peptides): listed by NicheNet v1; predicted